MNXR165512: glutamate synthase (ferredoxin)

Reaction: 2 oxidized [2Fe-2S]-[ferredoxin] (MNXM1089881) + 2 L-glutamate (MNXM741173) = 2 reduced [2Fe-2S]-[ferredoxin] (MNXM1089882) + 2-oxoglutarate (MNXM1368744) + L-glutamine (MNXM37)
Not balanced or not checked.
Compounds:
- oxidized [2Fe-2S]-[ferredoxin] (MNXM1089881; rheaG:10000)
- L-glutamate (MNXM741173; chebi:29985), C5H8NO4, charge -1, SMILES [NH3+][C@@H](CCC(=O)[O-])C(=O)[O-]
- reduced [2Fe-2S]-[ferredoxin] (MNXM1089882; rheaG:10001)
- 2-oxoglutarate (MNXM1368744; chebi:16810), C5H4O5, charge -2, SMILES O=C([O-])CCC(=O)C(=O)[O-]
- L-glutamine (MNXM37; chebi:58359), C5H10N2O3, charge 0, SMILES NC(=O)CC[C@H]([NH3+])C(=O)[O-]
EC numbers: 1.4.7.1 (glutamate synthase (ferredoxin))

The same reaction in each source database:
- Rhea 12128: 2 oxidized [2Fe-2S]-[ferredoxin] + 2 L-glutamate = L-glutamine + 2 reduced [2Fe-2S]-[ferredoxin] + 2-oxoglutarate + 2 H(+)
